Prostasomes
Organism: Homo sapiens
Source: Vesiclepedia, vesicle

Members (944):
2, AARS1, ABCG2, ABHD14B, ABI1, ACE, ACLY, ACO1, ACP1, ACP3, ACTA1, ACTA2, ACTB, ACTBL2, ACTG1, ACTN1, ACTN2, ACTN4, ACTR1B, ACTR2, ACTR3, ADAM10, ADAM7, ADAM9, ADGRG2, ADH5, ADRB2, ADSS2, AGRN, AHCY, AHCYL2, AK1, AKAP3, AKAP4, AKAP5, AKAP7, AKR1A1, AKR1B1, AKR7A2, ALAD, ALB, ALDH1A1, ALDH1A3, ALDH7A1, ALDH9A1, ALDOA, ALDOC, ALOX15B, ALPL, ANO6
ANO7, ANPEP, ANXA1, ANXA11, ANXA2, ANXA3, ANXA4, ANXA5, ANXA6, ANXA7, ANXA8, ANXA8L1, AOX1, AP1G1, AP1S1, APCS, APEH, APOC3, APOD, APPL2, APRT, AQP5, ARAF, ARF1, ARF3, ARF5, ARF6, ARHGAP1, ARHGDIA, ARL3, ARPC4, ARRDC1, ARVCF, ASRGL1, ATAD5, ATIC, ATP11B, ATP13A2, ATP1A1, ATP1A2, ATP1A4, ATP1B3, ATP2B3, ATP6AP1, ATP6AP2, ATP6V0A1, ATP6V0D1, ATP6V1A, ATP6V1B1, ATP6V1B2
ATP6V1E1, ATP6V1G1, ATP8A1, ATP8B1, ATP9A, ATP9B, AZGP1, AZU1, BAIAP2, BAIAP2L1, BASP1, BCAS1, BCL9, BLMH, BLVRA, BLVRB, BPNT1, BROX, BSG, BSPH1, C11orf52, C11orf54, C2orf72, C4A, C4B, CA2, CA4, CACNA2D1, CALM1, CALM2, CALM3, CAMP, CAND1, CAP1, CAPG, CAPN1, CAPN5, CAPNS1, CAPS, CAPZA1, CAPZA2, CAPZB, CBR1, CBR3, CCDC150, CCT2, CCT3, CCT4, CCT5, CCT6A
CCT7, CCT8, CD14, CD151, CD177, CD2AP, CD38, CD47, CD55, CD58, CD59, CD63, CD81, CD9, CDC42, CDH1, CFL1, CFL2, CFLAR, CHID1, CHMP1B, CHMP2A, CHMP2B, CHMP3, CHMP4A, CHMP4B, CHMP5, CIB1, CKAP5, CKB, CLDN3, CLIC1, CLPSL1, CLTC, CLTCL1, CLU, CMBL, CMPK1, CNDP2, CNP, COL4A5, COLEC12, COMT, COPA, COPB2, COPG1, COPS4, CORO1B, CPE, CPM
CPNE2, CPNE3, CPNE4, CPNE7, CPNE9, CPO, CPZ, CRISP1, CRISPLD2, CRK, CROCC, CRYAB, CRYM, CRYZ, CSNK2B, CST3, CSTB, CTNNB1, CTSF, CTSG, CUTA, CYB561, CYB5R2, CYBRD1, CYFIP1, CYSTM1, DARS1, DBI, DCD, DCTN2, DCXR, DDAH1, DDAH2, DDI2, DDT, DEFA3, DEFB126, DNAJB2, DNAJC3, DNAJC5, DNM1, DOP1B, DPEP1, DPP3, DPP4, DPYSL3, DSP, DST, DYNC1H1, DYNLL1
DYNLL2, DYNLRB1, DYNLRB2, ECM1, EDDM3A, EDDM3B, EDIL3, EEF1A1, EEF1A2, EEF1G, EEF2, EFTUD2, EHD1, EHD3, EHD4, EIF2S1, EIF4A1, EIF5A, ELANE, ELAPOR1, ELSPBP1, EML2, ENO1, ENO2, ENO3, ENPEP, ENPP3, ENTPD3, EPHX1, EPHX2, EPS8, ESD, EXD2, EZR, FAM177A1, FAM43A, FASN, FBN3, FBP1, FBXL20, FBXL8, FCGBP, FDPS, FERMT2, FKBP1A, FKBP4, FLG, FLOT1, FLOT2, FN1
FNTA, FOLH1, FOLH1B, FTH1, FTL, FYN, GAA, GALK1, GAPDH, GAPDHS, GATA5, GCLC, GDI1, GDI2, GFPT1, GFUS, GGCT, GGT1, GLIPR1L1, GLIPR2, GLO1, GMDS, GMPPA, GMPPB, GMPR, GNA11, GNA12, GNA13, GNA14, GNAI1, GNAI2, GNAI3, GNAO1, GNAQ, GNAS, GNAT1, GNB1, GNB2, GNB3, GNG12, GNG4, GNG5, GNMT, GNPDA1, GOLPH3, GOT1, GP2, GPC4, GPD1, GPD1L
GPI, GPM6B, GPRC5B, GPRC5C, GPX1, GRB2, GRHPR, GRTP1, GSN, GSPT2, GSR, GSS, GSTA2, GSTM1, GSTM2, GSTM3, GSTM4, GSTM5, GSTO1, GSTP1, GSTT1, GUCY1B1, H2AC12, H2AC15, H2AC20, H2AC4, H2AZ1, H2BC1, H2BC11, H2BC17, H2BC5, H2BC7, H3C11, H4C4, HBA2, HBB, HCK, HDLBP, HEBP1, HEBP2, HEXA, HGD, HGS, HID1, HINT1, HK1, HLA-DRA, HOOK1, HPRT1, HRNR
HSP90AA1, HSP90AB1, HSP90B1, HSPA1A, HSPA1B, HSPA1L, HSPA2, HSPA5, HSPA6, HSPA8, HSPB1, HSPH1, HTATIP2, ICE1, IDH1, IDH2, IFITM1, IFITM2, IFITM3, IMPA1, IMPDH2, INPP5A, IQGAP1, IQGAP2, ISOC1, IST1, ITCH, ITFG1, KCNK6, KDM2A, KIAA0513, KIAA1671, KIF1A, KIF1B, KIF26A, KIF5A, KIF5B, KIF5C, KLC2, KLC4, KLK2, KLK3, KPNB1, KRAS, KRT1, KRT10, KRT14, KRT16, KRT18, KRT2
KRT25, KRT26, KRT27, KRT6B, KRT77, KRT9, LAMB2, LAMC1, LAMP1, LAMP2, LANCL1, LAP3, LCN2, LCP1, LDHA, LDHB, LDHC, LELP1, LGALS3, LGALS3BP, LHPP, LIN7C, LIPG, LPL, LRATD1, LRR1, LRRC47, LRRC57, LRRD1, LSAMP, LSM2, LSR, LSS, LTF, LY6K, LYN, LYPLA2, MAL2, MAN1B1, MAP2K1, MAP2K2, MAP6, MAPRE1, MARCKS, MARCKSL1, MAT2A, MAT2B, MDH1, MEAK7, MEGF9
MFGE8, MGAM, MGRN1, MIF, MLPH, MME, MOB1A, MPHOSPH10, MPI, MPO, MSN, MT1E, MT1F, MT1G, MTHFD1, MTPN, MUC6, MYH9, MYL12B, MYL6, MYO1B, MYO1C, MYO1D, MYO3A, MYO5B, MYO5C, MYOF, NAGK, NANS, NAPA, NAPRT, NAXD, NCALD, NCKAP1, NCSTN, NDRG1, NEDD4L, NHERF1, NHERF2, NIBAN1, NIBAN2, NIPSNAP3A, NIT1, NIT2, NME1, NME2, NOTCH1, NPC2, NPDC1, NPEPPS
NPNT, NRAS, NSF, NT5C2, NT5E, NUCB2, OLA1, OLFM4, OTUB1, P2RX4, PABPC1, PABPC4, PACSIN2, PACSIN3, PAEP, PAFAH1B1, PAFAH1B2, PAFAH1B3, PALS1, PARK7, PATE1, PCBD1, PCBP1, PCBP2, PCBP3, PCMT1, PCYT2, PDCD10, PDCD6, PDCD6IP, PDIA3, PDX1, PEBP1, PEPD, PFDN1, PFKL, PFN1, PFN2, PGAM1, PGAM2, PGAP6, PGC, PGD, PGK1, PGK2, PGLS, PGM1, PGM3, PHGDH, PHPT1
PIP, PITPNA, PITPNM2, PKLR, PKM, PLA2G2A, PLIN3, PLOD3, PLPP1, PLS1, PLSCR1, PLSCR3, PLXNB2, PM20D2, PNP, PODXL, POTEF, PPCS, PPFIA1, PPIA, PPIB, PPM1A, PPM1B, PPME1, PPP1R7, PPP2CB, PPP2R1A, PPP3CA, PPP3CB, PRDX1, PRDX2, PRDX4, PRDX5, PRDX6, PRKAR1A, PRKAR2A, PRKCD, PRKG2, PRMT5, PRNP, PROM1, PROM2, PRSS8, PRXL2A, PRXL2B, PSAT1, PSEN1, PSMA2, PSMA3, PSMA4
PSMA5, PSMA6, PSMA7, PSMA8, PSMB1, PSMB2, PSMB3, PSMB4, PSMB5, PSMB6, PSMC2, PSMC5, PSMD1, PSMD11, PSMD14, PSMD6, PSMD7, PSME1, PTGDS, PTGR1, PTPA, PTPN6, PTPRJ, PTTG1IP, PYGB, QDPR, RAB10, RAB11A, RAB11B, RAB12, RAB13, RAB14, RAB15, RAB18, RAB1A, RAB1B, RAB21, RAB23, RAB25, RAB27A, RAB27B, RAB2A, RAB33B, RAB35, RAB39A, RAB39B, RAB3A, RAB3B, RAB3C, RAB3D
RAB43, RAB4A, RAB5A, RAB5B, RAB5C, RAB6A, RAB6B, RAB6D, RAB7A, RAB8A, RAB8B, RABL3, RAC1, RAF1, RALA, RALB, RAN, RAP1A, RAP1B, RDX, REPS2, RHOA, RHOC, RHOG, RIDA, RNH1, RNPEP, RPL18A, RPL31, RPL7A, RPLP2, RPS14, RPS16, RPS2, RPS27A, RPS3, RPS4X, RPS6, RPS8, RRAS, RRAS2, RUVBL1, RUVBL2, S100A10, S100A11, S100A8, S100A9, SARG, SARS1, SCAMP1
SCAMP2, SCARB2, SDCBP, SDCBP2, SEC14L2, SEC14L4, SELENBP1, SEMA3C, SEMG1, SEMG2, SERINC1, SERINC5, SERPINA1, SERPINA3, SERPINA5, SERPINB5, SERPINB6, SERPINB9, SETD2, SFN, SGSM3, SGTA, SH3BGRL, SH3BP4, SH3GLB2, SI, SIL1, SKIC8, SLC15A2, SLC26A2, SLC26A3, SLC2A14, SLC2A3, SLC2A5, SLC30A4, SLC34A2, SLC44A2, SLC44A4, SLC44A5, SLC52A3, SLC5A1, SLC7A4, SLCO2A1, SLK, SMPDL3B, SMS, SNAP23, SNCA, SND1, SNX1
SNX2, SNX9, SOD1, SORD, SORT1, SPINK2, SPINT1, SPINT3, SPON2, SPR, SPTBN2, SRC, SRCAP, SRI, ST13, STAM2, STARD10, STAT3, STEAP4, STIP1, STK39, STOM, STX7, STXBP2, SUCLG2, SVIP, SYPL1, SYT1, SYT5, SYT7, SYTL1, SYTL4, TACC2, TAGLN2, TALDO1, TARS1, TBC1D10A, TBCA, TBCB, TC2N, TECPR1, TEKT3, TGM2, TGM4, TIMP1, TKFC, TKT, TLN1, TLN2, TMBIM1
TMC5, TMED10, TMED2, TMED7, TMEFF2, TMEM106B, TMEM30A, TMEM63A, TMPRSS2, TNFRSF10C, TOLLIP, TOM1L1, TOM1L2, TOR4A, TPI1, TPP1, TPP2, TPT1, TRAF6, TRIM25, TSG101, TSN, TSPAN1, TSPAN31, TSPAN6, TSPAN7, TSPAN8, TSPAN9, TTC38, TUBA1A, TUBA1B, TUBA4A, TUBA8, TUBB, TUBB1, TUBB2A, TUBB3, TUBB4B, TWF1, TXN, TXNDC17, TXNL1, UBA1, UBB, UBC, UBE2M, UBE2N, UBE2V1, UBL3, UBR5
UCHL3, UGDH, UGP2, UNC45A, UNC80, USP14, USP5, USP54, VAMP1, VAMP8, VARS1, VAT1, VCL, VCP, VPS28, VPS37B, VPS37C, VPS4A, VTN, WARS1, WASF2, WDR1, WDR48, WDR6, WFDC2, WFDC8, XPNPEP1, YBX1, YES1, YRDC, YWHAB, YWHAE, YWHAG, YWHAH, YWHAQ, YWHAZ, ZBTB32, ZC3HAV1, ZCWPW1, ZDHHC2, ZG16B, ZNF391, ZNF546, ZPBP